# Ikaros-NuRD complex
Organism: Mus musculus
Source: CORUM 5.0

Subunits:
- Chd4
- Hdac1
- Hdac2
- Ikzf1
- Ikzf2
- Ikzf3